Text mining of the figure suggests these Homo sapiens genes: TRADD, TRAF2, TRAF5, TRAF6, MYD88, IRAK4, TAB1, TAB2, TAB3, RELA

Paper: PMC5618308
Pathway figure: Unlocking the NFKB Conundrum: Embracing Complexity to Achieve Specificity
